Pyrimidine metabolism in Pseudomonas aeruginosa UCBPP-PA14
Subsystem of Pseudomonas aeruginosa UCBPP-PA14 (BioModels MODEL2106110001), a genome-scale metabolic model of Pseudomonas aeruginosa UCBPP-PA14. It holds 34 reactions and 29 genes.

reaction | equation | compartment | EC | gene rule | PMID
rxn01018: Aspartate carbamoyltransferase | L-Aspartate + Carbamoylphosphate => Phosphate + 2 H+ + N-Carbamoyl-L-aspartate | cytosol | 2.1.3.2 | pyrB [PA14_05260] | -
rxn01465: Dihydroorotase | H2O + S-Dihydroorotate <=> H+ + N-Carbamoyl-L-aspartate | cytosol | 3.5.2.3 | pyrC [PA14_18710] | -
rxn00717: Cytosine deaminase | H2O + H+ + Cytosine => NH3 + Uracil | cytosol | 3.5.4.1 | codA [PA14_05690] | -
rxn00711: Uracil phosphoribosyltransferase | Uracil + PRPP => PPi + UMP + H+ | cytosol | 2.4.2.9 | upp [PA14_61470] or pyrR [PA14_05270] | -
rxn00708: 5'-nucleotidase (UMP) | H2O + UMP => Phosphate + H+ + Uridine | cytosol | 3.1.3.5 | surE [PA14_17450] or PA14_68390 | -
rxn00119: UMP kinase | ATP + UMP <=> ADP + UDP | cytosol | 2.7.4.-, 2.7.4.14, 2.7.4.22, 2.7.4.4 | pyrH [PA14_17080] | -
rxn00776: yUMP synthetase | Uracil + ribose-5-phosphate => H2O + Pseudouridine 5'-phosphate | cytosol | 4.2.1.70 | truB [PA14_62730] or rluC [PA14_25580] or rluA [PA14_22000] or truA [PA14_23840] or rluD [PA14_60210] | -
rxn00710: Orotidine-5'-phosphate decarboxylase | H+ + Orotidylic acid => CO2 + UMP | cytosol | 4.1.1.23 | pyrF [PA14_26890] | -
rxn01360: Dihydoorotic acid dehydrogenase  irreversible | O2 + S-Dihydroorotate => H2O2 + Orotate | cytosol | 1.3.3.1, 1.3.99.11 | pyrD [PA14_24640] | -
rxn08335: dihydoorotic acid dehydrogenase (quinone8) | S-Dihydroorotate + Ubiquinone-8 <=> Orotate + Ubiquinol-8 | cytosol | 1.3.3.1, 1.3.5.2 | pyrD [PA14_24640] | -
rxn36698: dihydoorotic acid dehydrogenase (quinone9) | S-Dihydroorotate + Ubiquinone-9 <=> Ubiquinol-9 + Orotate | cytosol | 1.3.5.2 | pyrD [PA14_24640] | -
rxn01362: Orotate phosphoribosyltransferase | PPi + Orotidylic acid + H+ <=> PRPP + Orotate | cytosol | 2.4.2.10 | pyrE [PA14_70370] | -
rxn08336: dihydroorotic acid (menaquinone-8) | S-Dihydroorotate + Menaquinone 8 => Orotate + Menaquinol 8 | cytosol | 1.3.3.1 | pyrD [PA14_24640] | - Closed in the default model.
rxn00364: Cytidylate kinase (CMP) | ATP + CMP <=> ADP + CDP | cytosol | 2.7.4.14, 2.7.4.25 | cmk [PA14_23320] | -
rxn06076: Ribonucleoside-diphosphate reductase (CDP) | CDP + trdrd => H2O + dCDP + trdox | cytosol | 1.17.4.1 | nrdA [PA14_49460] and nrdB [PA14_49470] | -
rxn01219: Cytidylate kinase (dCMP) | ATP + dCMP <=> ADP + dCDP | cytosol | 2.7.4.14, 2.7.4.25 | cmk [PA14_23320] | -
rxn01673: Nucleoside-diphosphate kinase (ATP:dCDP) | ATP + dCDP <=> ADP + dCTP | cytosol | 2.7.4.6 | ndk [PA14_14820] | -
rxn01672: dCTP deaminase | H2O + H+ + dCTP => NH3 + dUTP | cytosol | 3.5.4.13 | dcd [PA14_19090] or dcd2 [PA14_60120] | -
rxn01678: Nucleoside-diphosphate kinase (ATP:dUDP) | ATP + dUDP <=> ADP + dUTP | cytosol | 2.7.4.6 | ndk [PA14_14820] | -
rxn01519: DUTP diphosphatase | H2O + dUTP => PPi + dUMP + H+ | cytosol | 3.6.1.19, 3.6.1.23 | dut [PA14_70260] | -
rxn01520: Thymidylate synthase | 5-10-Methylenetetrahydrofolate + dUMP => dTMP + Dihydrofolate | cytosol | 2.1.1.45 | thyA [PA14_04480] | -
rxn01513: DTMP kinase | ATP + dTMP <=> ADP + dTDP | cytosol | 2.7.4.12, 2.7.4.9 | tmk [PA14_25740] | -
rxn01512: Nucleoside-diphosphate kinase (ATP:dTDP) | ATP + dTDP <=> ADP + TTP | cytosol | 2.7.4.6 | ndk [PA14_14820] | -
rxn01514: dTTP nucleotidohydrolase | H2O + TTP => Phosphate + H+ + dTDP | cytosol | 3.6.1.39, 3.6.1.5 | hisE [PA14_66950] | -
rxn01145: 5'-nucleotidase (dTMP) | H2O + dTMP => Phosphate + H+ + Thymidine | cytosol | 3.1.3.5, 3.1.3.89 | surE [PA14_17450] | -
rxn01517: Uridylate kinase (dUMP) | ATP + dUMP <=> ADP + dUDP | cytosol | 2.7.4.4, 2.7.4.9 | pyrH [PA14_17080] | -
rxn05289: Thioredoxin reductase (NADPH) | NADPH + H+ + trdox <=> NADP + trdrd | cytosol | 1.6.4.5, 1.8.1.9 | trxB1 [PA14_30280] or trxB2 [PA14_53290] | -
rxn06075: Ribonucleoside-diphosphate reductase (UDP) | UDP + trdrd => H2O + dUDP + trdox | cytosol | 1.17.4.1 | nrdA [PA14_49460] and nrdB [PA14_49470] | -
rxn00409: Nucleoside-diphosphate kinase (ATP:CDP) | ATP + CDP <=> ADP + CTP | cytosol | 2.7.4.6 | ndk [PA14_14820] | -
rxn00410: UTP:ammonia ligase(ADP-forming) | ATP + NH3 + UTP <=> ADP + Phosphate + CTP + 2 H+ | cytosol | 6.3.4.2 | pyrG [PA14_17290] | -
rxn00363: 5'-nucleotidase (CMP) | H2O + CMP => Phosphate + H+ + Cytidine | cytosol | 3.1.3.5, 3.1.3.91 | surE [PA14_17450] | -
rxn01218: 5'-nucleotidase (dCMP) | H2O + dCMP => Phosphate + H+ + Deoxycytidine | cytosol | 3.1.3.5, 3.1.3.89 | surE [PA14_17450] | -
rxn00117: Nucleoside-diphosphate kinase (ATP:UDP) | ATP + UDP <=> ADP + UTP | cytosol | 2.7.4.6 | ndk [PA14_14820] | -
rxn00412: CTP synthase (glutamine) | H2O + ATP + L-Glutamine + UTP => ADP + Phosphate + L-Glutamate + CTP + 2 H+ | cytosol | 6.3.4.2 | pyrG [PA14_17290] | -

Genes: trxB1, trxB2, nrdA, nrdB, upp, pyrR, truB, rluC, rluA, truA, rluD, thyA, pyrB, codA, pyrF, tmk, pyrD, cmk, dcd, dcd2, pyrC, surE, PA14_68390, pyrG, pyrH, ndk, hisE, dut, pyrE